Heterotrimeric GPCR signaling pathway (through G alpha i and pertussis toxin) ( GPCR signaling (pertussis toxin) ) (part 13 of 13)
Source: INOH, through Pathway Commons. Organism: Homo sapiens.
These relations were computed from reaction records, so a cited paper may support only one of the underlying steps. Where INOH names a whole class, such as kinases, every member is listed, tested or not.

Network:
Found in complexes with one another: GRM7, INHBB [PMID 14734786].
Found in complexes with one another: GRM7, INHBC [PMID 14734786].
Found in complexes with one another: GRM7, INHBE [PMID 14734786].
Found in complexes with one another: GRM7, INS [PMID 14734786].
Found in complexes with one another: GRM7, JAG1 [PMID 14734786].
Found in complexes with one another: GRM7, JAG2 [PMID 14734786].
Found in complexes with one another: GRM7, KITLG [PMID 14734786].
Found in complexes with one another: GRM7, KNG1 [PMID 14734786].
Found in complexes with one another: GRM7, LEP [PMID 14734786].
Found in complexes with one another: GRM7, LHB [PMID 14734786].
Found in complexes with one another: GRM7, LIF [PMID 14734786].
Found in complexes with one another: GRM7, LTA [PMID 14734786].
Found in complexes with one another: GRM7, MLN [PMID 14734786].
Found in complexes with one another: GRM7, MSTN [PMID 14734786].
Found in complexes with one another: GRM7, NDP [PMID 14734786].
Found in complexes with one another: GRM7, NGF [PMID 14734786].
Found in complexes with one another: GRM7, NODAL [PMID 14734786].
Found in complexes with one another: GRM7, NPPA [PMID 14734786].
Found in complexes with one another: GRM7, NPY [PMID 14734786].
Found in complexes with one another: GRM7, NRG1 [PMID 14734786].
Found in complexes with one another: GRM7, NRG2 [PMID 14734786].
Found in complexes with one another: GRM7, NRG3 [PMID 14734786].
Found in complexes with one another: GRM7, NRG4 [PMID 14734786].
Found in complexes with one another: GRM7, NTF3 [PMID 14734786].
Found in complexes with one another: GRM7, NTF4 [PMID 14734786].
Found in complexes with one another: GRM7, OXT [PMID 14734786].
Found in complexes with one another: GRM7, PDGFA [PMID 14734786].
Found in complexes with one another: GRM7, PDGFB [PMID 14734786].
Found in complexes with one another: GRM7, POMC [PMID 14734786].
Found in complexes with one another: GRM7, PPY [PMID 14734786].
Found in complexes with one another: GRM7, PRL [PMID 14734786].
Found in complexes with one another: GRM7, PRLH [PMID 14734786].
Found in complexes with one another: GRM7, PYY [PMID 14734786].
Found in complexes with one another: GRM7, SCT [PMID 14734786].
Found in complexes with one another: GRM7, SHH [PMID 14734786].
Found in complexes with one another: GRM7, SST [PMID 14734786].
Found in complexes with one another: GRM7, TAC1 [PMID 14734786].
Found in complexes with one another: GRM7, TAC3 [PMID 14734786].
Found in complexes with one another: GRM7, TGFA [PMID 14734786].
Found in complexes with one another: GRM7, TGFB1 [PMID 14734786].
Found in complexes with one another: GRM7, TGFB2 [PMID 14734786].
Found in complexes with one another: GRM7, TGFB3 [PMID 14734786].
Found in complexes with one another: GRM7, THPO [PMID 14734786].
Found in complexes with one another: GRM7, TNF [PMID 14734786].
Found in complexes with one another: GRM7, TNFSF10 [PMID 14734786].
Found in complexes with one another: GRM7, TRH [PMID 14734786].
Found in complexes with one another: GRM7, TSHB [PMID 14734786].
Found in complexes with one another: GRM7, TXLNA [PMID 14734786].
Found in complexes with one another: GRM7, VEGFA [PMID 14734786].
Found in complexes with one another: GRM7, VEGFB [PMID 14734786].
Found in complexes with one another: GRM7, VEGFC [PMID 14734786].
Found in complexes with one another: GRM7, VEGFD [PMID 14734786].
Found in complexes with one another: GRM7, VIP [PMID 14734786].
Found in complexes with one another: GRM7, WNT1 [PMID 14734786].
Found in complexes with one another: GRM7, WNT10A [PMID 14734786].
Found in complexes with one another: GRM7, WNT10B [PMID 14734786].
Found in complexes with one another: GRM7, WNT11 [PMID 14734786].
Found in complexes with one another: GRM7, WNT16 [PMID 14734786].
Found in complexes with one another: GRM7, WNT2 [PMID 14734786].
Found in complexes with one another: GRM7, WNT2B [PMID 14734786].
Found in complexes with one another: GRM7, WNT3 [PMID 14734786].
Found in complexes with one another: GRM7, WNT3A [PMID 14734786].
Found in complexes with one another: GRM7, WNT4 [PMID 14734786].
Found in complexes with one another: GRM7, WNT5A [PMID 14734786].
Found in complexes with one another: GRM7, WNT5B [PMID 14734786].
Found in complexes with one another: GRM7, WNT6 [PMID 14734786].
Found in complexes with one another: GRM7, WNT7A [PMID 14734786].
Found in complexes with one another: GRM7, WNT7B [PMID 14734786].
Found in complexes with one another: GRM7, WNT8A [PMID 14734786].
Found in complexes with one another: GRM7, WNT8B [PMID 14734786].
Found in complexes with one another: GRM7, WNT9A [PMID 14734786].
Found in complexes with one another: GRM7, WNT9B [PMID 14734786].
Found in complexes with one another: GNAI1, GNB3, GNGT2, GRM8 [PMID 14734786].
Found in complexes with one another: GNAI2, GNB5, GRM8 [PMID 14734786].
Found in complexes with one another: AGT, GRM8 [PMID 14734786].
Found in complexes with one another: AREG, GRM8 [PMID 14734786].
Found in complexes with one another: AVP, GRM8 [PMID 14734786].
Found in complexes with one another: BDNF, GRM8 [PMID 14734786].
Found in complexes with one another: BMP10, GRM8 [PMID 14734786].
Found in complexes with one another: BMP15, GRM8 [PMID 14734786].
Found in complexes with one another: BMP2, GRM8 [PMID 14734786].
Found in complexes with one another: BMP3, GRM8 [PMID 14734786].
Found in complexes with one another: BMP4, GRM8 [PMID 14734786].
Found in complexes with one another: BMP5, GRM8 [PMID 14734786].
Found in complexes with one another: BMP6, GRM8 [PMID 14734786].
Found in complexes with one another: BMP7, GRM8 [PMID 14734786].
Found in complexes with one another: BMP8B, GRM8 [PMID 14734786].
Found in complexes with one another: BTC, GRM8 [PMID 14734786].
Found in complexes with one another: CALCA, GRM8 [PMID 14734786].
Found in complexes with one another: CALCB, GRM8 [PMID 14734786].
Found in complexes with one another: CCK, GRM8 [PMID 14734786].
Found in complexes with one another: CD40LG, GRM8 [PMID 14734786].
Found in complexes with one another: CD80, GRM8 [PMID 14734786].
Found in complexes with one another: CD86, GRM8 [PMID 14734786].
Found in complexes with one another: CGA, GRM8 [PMID 14734786].
Found in complexes with one another: CRH, GRM8 [PMID 14734786].
Found in complexes with one another: CSF2, GRM8 [PMID 14734786].
Found in complexes with one another: CSF3, GRM8 [PMID 14734786].
Found in complexes with one another: CXCL8, GRM8 [PMID 14734786].
Found in complexes with one another: DBI, GRM8 [PMID 14734786].
Found in complexes with one another: DHH, GRM8 [PMID 14734786].
Found in complexes with one another: DLL1, GRM8 [PMID 14734786].
Found in complexes with one another: DLL3, GRM8 [PMID 14734786].
Found in complexes with one another: DLL4, GRM8 [PMID 14734786].
Found in complexes with one another: EDN1, GRM8 [PMID 14734786].
Found in complexes with one another: EDN2, GRM8 [PMID 14734786].
Found in complexes with one another: EDN3, GRM8 [PMID 14734786].
Found in complexes with one another: EGF, GRM8 [PMID 14734786].
Found in complexes with one another: EPO, GRM8 [PMID 14734786].
Found in complexes with one another: EREG, GRM8 [PMID 14734786].
Found in complexes with one another: FASLG, GRM8 [PMID 14734786].
Found in complexes with one another: FGF1, GRM8 [PMID 14734786].
Found in complexes with one another: FGF10, GRM8 [PMID 14734786].
Found in complexes with one another: FGF11, GRM8 [PMID 14734786].
Found in complexes with one another: FGF13, GRM8 [PMID 14734786].
Found in complexes with one another: FGF14, GRM8 [PMID 14734786].
Found in complexes with one another: FGF16, GRM8 [PMID 14734786].
Found in complexes with one another: FGF17, GRM8 [PMID 14734786].
Found in complexes with one another: FGF18, GRM8 [PMID 14734786].
Found in complexes with one another: FGF19, GRM8 [PMID 14734786].
Found in complexes with one another: FGF2, GRM8 [PMID 14734786].
Found in complexes with one another: FGF20, GRM8 [PMID 14734786].
Found in complexes with one another: FGF21, GRM8 [PMID 14734786].
Found in complexes with one another: FGF22, GRM8 [PMID 14734786].
Found in complexes with one another: FGF23, GRM8 [PMID 14734786].
Found in complexes with one another: FGF3, GRM8 [PMID 14734786].
Found in complexes with one another: FGF4, GRM8 [PMID 14734786].
Found in complexes with one another: FGF5, GRM8 [PMID 14734786].
Found in complexes with one another: FGF6, GRM8 [PMID 14734786].
Found in complexes with one another: FGF7, GRM8 [PMID 14734786].
Found in complexes with one another: FGF8, GRM8 [PMID 14734786].
Found in complexes with one another: FGF9, GRM8 [PMID 14734786].
Found in complexes with one another: FSHB, GRM8 [PMID 14734786].
Found in complexes with one another: GAL, GRM8 [PMID 14734786].
Found in complexes with one another: GAST, GRM8 [PMID 14734786].
Found in complexes with one another: GCG, GRM8 [PMID 14734786].
Found in complexes with one another: GDF10, GRM8 [PMID 14734786].
Found in complexes with one another: GDF11, GRM8 [PMID 14734786].
Found in complexes with one another: GDF2, GRM8 [PMID 14734786].
Found in complexes with one another: GDF3, GRM8 [PMID 14734786].
Found in complexes with one another: GDF5, GRM8 [PMID 14734786].
Found in complexes with one another: GDF6, GRM8 [PMID 14734786].
Found in complexes with one another: GDF7, GRM8 [PMID 14734786].
Found in complexes with one another: GDF9, GRM8 [PMID 14734786].
Found in complexes with one another: GDNF, GRM8 [PMID 14734786].
Found in complexes with one another: GH1, GRM8 [PMID 14734786].
Found in complexes with one another: GHRH, GRM8 [PMID 14734786].
Found in complexes with one another: GIP, GRM8 [PMID 14734786].
Found in complexes with one another: GNRH1, GRM8 [PMID 14734786].
Found in complexes with one another: GRM8, GRP [PMID 14734786].
Found in complexes with one another: GRM8, HBEGF [PMID 14734786].
Found in complexes with one another: GRM8, HGF [PMID 14734786].
Found in complexes with one another: GRM8, IFNA1 [PMID 14734786].
Found in complexes with one another: GRM8, IFNA10 [PMID 14734786].
Found in complexes with one another: GRM8, IFNA13 [PMID 14734786].
Found in complexes with one another: GRM8, IFNA14 [PMID 14734786].
Found in complexes with one another: GRM8, IFNA16 [PMID 14734786].
Found in complexes with one another: GRM8, IFNA17 [PMID 14734786].
Found in complexes with one another: GRM8, IFNA2 [PMID 14734786].
Found in complexes with one another: GRM8, IFNA21 [PMID 14734786].
Found in complexes with one another: GRM8, IFNA4 [PMID 14734786].
Found in complexes with one another: GRM8, IFNA5 [PMID 14734786].
Found in complexes with one another: GRM8, IFNA6 [PMID 14734786].
Found in complexes with one another: GRM8, IFNA7 [PMID 14734786].
Found in complexes with one another: GRM8, IFNA8 [PMID 14734786].
Found in complexes with one another: GRM8, IFNB1 [PMID 14734786].
Found in complexes with one another: GRM8, IFNG [PMID 14734786].
Found in complexes with one another: GRM8, IFNW1 [PMID 14734786].
Found in complexes with one another: GRM8, IGF1 [PMID 14734786].
Found in complexes with one another: GRM8, IGF2 [PMID 14734786].
Found in complexes with one another: GRM8, IHH [PMID 14734786].
Found in complexes with one another: GRM8, IL10 [PMID 14734786].
Found in complexes with one another: GRM8, IL11 [PMID 14734786].
Found in complexes with one another: GRM8, IL12A [PMID 14734786].
Found in complexes with one another: GRM8, IL12B [PMID 14734786].
Found in complexes with one another: GRM8, IL13 [PMID 14734786].
Found in complexes with one another: GRM8, IL15 [PMID 14734786].
Found in complexes with one another: GRM8, IL16 [PMID 14734786].
Found in complexes with one another: GRM8, IL17A [PMID 14734786].
Found in complexes with one another: GRM8, IL18 [PMID 14734786].
Found in complexes with one another: GRM8, IL1A [PMID 14734786].
Found in complexes with one another: GRM8, IL1B [PMID 14734786].
Found in complexes with one another: GRM8, IL3 [PMID 14734786].
Found in complexes with one another: GRM8, IL4 [PMID 14734786].
Found in complexes with one another: GRM8, IL5 [PMID 14734786].
Found in complexes with one another: GRM8, IL6 [PMID 14734786].
Found in complexes with one another: GRM8, IL7 [PMID 14734786].
Found in complexes with one another: GRM8, IL9 [PMID 14734786].
Found in complexes with one another: GRM8, INHA [PMID 14734786].
Found in complexes with one another: GRM8, INHBA [PMID 14734786].
Found in complexes with one another: GRM8, INHBB [PMID 14734786].
Found in complexes with one another: GRM8, INHBC [PMID 14734786].
Found in complexes with one another: GRM8, INHBE [PMID 14734786].
Found in complexes with one another: GRM8, INS [PMID 14734786].
Found in complexes with one another: GRM8, JAG1 [PMID 14734786].
Found in complexes with one another: GRM8, JAG2 [PMID 14734786].
Found in complexes with one another: GRM8, KITLG [PMID 14734786].
Found in complexes with one another: GRM8, KNG1 [PMID 14734786].
Found in complexes with one another: GRM8, LEP [PMID 14734786].
Found in complexes with one another: GRM8, LHB [PMID 14734786].
Found in complexes with one another: GRM8, LIF [PMID 14734786].
Found in complexes with one another: GRM8, LTA [PMID 14734786].
Found in complexes with one another: GRM8, MLN [PMID 14734786].
Found in complexes with one another: GRM8, MSTN [PMID 14734786].
Found in complexes with one another: GRM8, NDP [PMID 14734786].
Found in complexes with one another: GRM8, NGF [PMID 14734786].
Found in complexes with one another: GRM8, NODAL [PMID 14734786].
Found in complexes with one another: GRM8, NPPA [PMID 14734786].
Found in complexes with one another: GRM8, NPY [PMID 14734786].
Found in complexes with one another: GRM8, NRG1 [PMID 14734786].
Found in complexes with one another: GRM8, NRG2 [PMID 14734786].
Found in complexes with one another: GRM8, NRG3 [PMID 14734786].
Found in complexes with one another: GRM8, NRG4 [PMID 14734786].
Found in complexes with one another: GRM8, NTF3 [PMID 14734786].
Found in complexes with one another: GRM8, NTF4 [PMID 14734786].
Found in complexes with one another: GRM8, OXT [PMID 14734786].
Found in complexes with one another: GRM8, PDGFA [PMID 14734786].
Found in complexes with one another: GRM8, PDGFB [PMID 14734786].
Found in complexes with one another: GRM8, POMC [PMID 14734786].
Found in complexes with one another: GRM8, PPY [PMID 14734786].
Found in complexes with one another: GRM8, PRL [PMID 14734786].
Found in complexes with one another: GRM8, PRLH [PMID 14734786].
Found in complexes with one another: GRM8, PYY [PMID 14734786].
Found in complexes with one another: GRM8, SCT [PMID 14734786].
Found in complexes with one another: GRM8, SHH [PMID 14734786].
Found in complexes with one another: GRM8, SST [PMID 14734786].
Found in complexes with one another: GRM8, TAC1 [PMID 14734786].
Found in complexes with one another: GRM8, TAC3 [PMID 14734786].
Found in complexes with one another: GRM8, TGFA [PMID 14734786].
Found in complexes with one another: GRM8, TGFB1 [PMID 14734786].
Found in complexes with one another: GRM8, TGFB2 [PMID 14734786].
Found in complexes with one another: GRM8, TGFB3 [PMID 14734786].
Found in complexes with one another: GRM8, THPO [PMID 14734786].
Found in complexes with one another: GRM8, TNF [PMID 14734786].
Found in complexes with one another: GRM8, TNFSF10 [PMID 14734786].
Found in complexes with one another: GRM8, TRH [PMID 14734786].
Found in complexes with one another: GRM8, TSHB [PMID 14734786].
Found in complexes with one another: GRM8, TXLNA [PMID 14734786].
Found in complexes with one another: GRM8, VEGFA [PMID 14734786].
Found in complexes with one another: GRM8, VEGFB [PMID 14734786].
Found in complexes with one another: GRM8, VEGFC [PMID 14734786].
Found in complexes with one another: GRM8, VEGFD [PMID 14734786].
Found in complexes with one another: GRM8, VIP [PMID 14734786].
Found in complexes with one another: GRM8, WNT1 [PMID 14734786].
Found in complexes with one another: GRM8, WNT10A [PMID 14734786].
Found in complexes with one another: GRM8, WNT10B [PMID 14734786].
Found in complexes with one another: GRM8, WNT11 [PMID 14734786].
Found in complexes with one another: GRM8, WNT16 [PMID 14734786].
Found in complexes with one another: GRM8, WNT2 [PMID 14734786].
Found in complexes with one another: GRM8, WNT2B [PMID 14734786].
Found in complexes with one another: GRM8, WNT3 [PMID 14734786].
Found in complexes with one another: GRM8, WNT3A [PMID 14734786].
Found in complexes with one another: GRM8, WNT4 [PMID 14734786].
Found in complexes with one another: GRM8, WNT5A [PMID 14734786].
Found in complexes with one another: GRM8, WNT5B [PMID 14734786].
Found in complexes with one another: GRM8, WNT6 [PMID 14734786].
Found in complexes with one another: GRM8, WNT7A [PMID 14734786].
Found in complexes with one another: GRM8, WNT7B [PMID 14734786].
Found in complexes with one another: GRM8, WNT8A [PMID 14734786].
Found in complexes with one another: GRM8, WNT8B [PMID 14734786].
Found in complexes with one another: GRM8, WNT9A [PMID 14734786].
Found in complexes with one another: GRM8, WNT9B [PMID 14734786].
Found in complexes with one another: GNAI1, GNB3, GNGT2, SMO [PMID 14734786].
Found in complexes with one another: GNAI2, GNB5, SMO [PMID 14734786].
Found in complexes with one another: AGT, SMO [PMID 14734786].
Found in complexes with one another: AREG, SMO [PMID 14734786].
Found in complexes with one another: AVP, SMO [PMID 14734786].
Found in complexes with one another: BDNF, SMO [PMID 14734786].
Found in complexes with one another: BMP10, SMO [PMID 14734786].
Found in complexes with one another: BMP15, SMO [PMID 14734786].
Found in complexes with one another: BMP2, SMO [PMID 14734786].
Found in complexes with one another: BMP3, SMO [PMID 14734786].
Found in complexes with one another: BMP4, SMO [PMID 14734786].
Found in complexes with one another: BMP5, SMO [PMID 14734786].
Found in complexes with one another: BMP6, SMO [PMID 14734786].
Found in complexes with one another: BMP7, SMO [PMID 14734786].
Found in complexes with one another: BMP8B, SMO [PMID 14734786].
Found in complexes with one another: BTC, SMO [PMID 14734786].
Found in complexes with one another: CALCA, SMO [PMID 14734786].
Found in complexes with one another: CALCB, SMO [PMID 14734786].
Found in complexes with one another: CCK, SMO [PMID 14734786].
Found in complexes with one another: CD40LG, SMO [PMID 14734786].
Found in complexes with one another: CD80, SMO [PMID 14734786].
Found in complexes with one another: CD86, SMO [PMID 14734786].
Found in complexes with one another: CGA, SMO [PMID 14734786].
Found in complexes with one another: CRH, SMO [PMID 14734786].
Found in complexes with one another: CSF2, SMO [PMID 14734786].
Found in complexes with one another: CSF3, SMO [PMID 14734786].
Found in complexes with one another: CXCL8, SMO [PMID 14734786].
Found in complexes with one another: DBI, SMO [PMID 14734786].
Found in complexes with one another: DHH, SMO [PMID 14734786].
Found in complexes with one another: DLL1, SMO [PMID 14734786].
Found in complexes with one another: DLL3, SMO [PMID 14734786].
Found in complexes with one another: DLL4, SMO [PMID 14734786].
Found in complexes with one another: EDN1, SMO [PMID 14734786].
Found in complexes with one another: EDN2, SMO [PMID 14734786].
Found in complexes with one another: EDN3, SMO [PMID 14734786].
Found in complexes with one another: EGF, SMO [PMID 14734786].
Found in complexes with one another: EPO, SMO [PMID 14734786].
Found in complexes with one another: EREG, SMO [PMID 14734786].
Found in complexes with one another: FASLG, SMO [PMID 14734786].
Found in complexes with one another: FGF1, SMO [PMID 14734786].
Found in complexes with one another: FGF10, SMO [PMID 14734786].
Found in complexes with one another: FGF11, SMO [PMID 14734786].
Found in complexes with one another: FGF13, SMO [PMID 14734786].
Found in complexes with one another: FGF14, SMO [PMID 14734786].
Found in complexes with one another: FGF16, SMO [PMID 14734786].
Found in complexes with one another: FGF17, SMO [PMID 14734786].
Found in complexes with one another: FGF18, SMO [PMID 14734786].
Found in complexes with one another: FGF19, SMO [PMID 14734786].
Found in complexes with one another: FGF2, SMO [PMID 14734786].
Found in complexes with one another: FGF20, SMO [PMID 14734786].
Found in complexes with one another: FGF21, SMO [PMID 14734786].
Found in complexes with one another: FGF22, SMO [PMID 14734786].
Found in complexes with one another: FGF23, SMO [PMID 14734786].
Found in complexes with one another: FGF3, SMO [PMID 14734786].
Found in complexes with one another: FGF4, SMO [PMID 14734786].
Found in complexes with one another: FGF5, SMO [PMID 14734786].
Found in complexes with one another: FGF6, SMO [PMID 14734786].
Found in complexes with one another: FGF7, SMO [PMID 14734786].
Found in complexes with one another: FGF8, SMO [PMID 14734786].
Found in complexes with one another: FGF9, SMO [PMID 14734786].
Found in complexes with one another: FSHB, SMO [PMID 14734786].
Found in complexes with one another: GAL, SMO [PMID 14734786].
Found in complexes with one another: GAST, SMO [PMID 14734786].
Found in complexes with one another: GCG, SMO [PMID 14734786].
Found in complexes with one another: GDF10, SMO [PMID 14734786].
Found in complexes with one another: GDF11, SMO [PMID 14734786].
Found in complexes with one another: GDF2, SMO [PMID 14734786].
Found in complexes with one another: GDF3, SMO [PMID 14734786].
Found in complexes with one another: GDF5, SMO [PMID 14734786].
Found in complexes with one another: GDF6, SMO [PMID 14734786].
Found in complexes with one another: GDF7, SMO [PMID 14734786].
Found in complexes with one another: GDF9, SMO [PMID 14734786].
Found in complexes with one another: GDNF, SMO [PMID 14734786].
Found in complexes with one another: GH1, SMO [PMID 14734786].
Found in complexes with one another: GHRH, SMO [PMID 14734786].
Found in complexes with one another: GIP, SMO [PMID 14734786].
Found in complexes with one another: GNRH1, SMO [PMID 14734786].
Found in complexes with one another: GRP, SMO [PMID 14734786].
Found in complexes with one another: HBEGF, SMO [PMID 14734786].
Found in complexes with one another: HGF, SMO [PMID 14734786].
Found in complexes with one another: IFNA1, SMO [PMID 14734786].
Found in complexes with one another: IFNA10, SMO [PMID 14734786].
Found in complexes with one another: IFNA13, SMO [PMID 14734786].
Found in complexes with one another: IFNA14, SMO [PMID 14734786].
Found in complexes with one another: IFNA16, SMO [PMID 14734786].
Found in complexes with one another: IFNA17, SMO [PMID 14734786].
Found in complexes with one another: IFNA2, SMO [PMID 14734786].
Found in complexes with one another: IFNA21, SMO [PMID 14734786].
Found in complexes with one another: IFNA4, SMO [PMID 14734786].
Found in complexes with one another: IFNA5, SMO [PMID 14734786].
Found in complexes with one another: IFNA6, SMO [PMID 14734786].
Found in complexes with one another: IFNA7, SMO [PMID 14734786].
Found in complexes with one another: IFNA8, SMO [PMID 14734786].
Found in complexes with one another: IFNB1, SMO [PMID 14734786].
Found in complexes with one another: IFNG, SMO [PMID 14734786].
Found in complexes with one another: IFNW1, SMO [PMID 14734786].
Found in complexes with one another: IGF1, SMO [PMID 14734786].
Found in complexes with one another: IGF2, SMO [PMID 14734786].
Found in complexes with one another: IHH, SMO [PMID 14734786].
Found in complexes with one another: IL10, SMO [PMID 14734786].
Found in complexes with one another: IL11, SMO [PMID 14734786].
Found in complexes with one another: IL12A, SMO [PMID 14734786].
Found in complexes with one another: IL12B, SMO [PMID 14734786].
Found in complexes with one another: IL13, SMO [PMID 14734786].
Found in complexes with one another: IL15, SMO [PMID 14734786].
Found in complexes with one another: IL16, SMO [PMID 14734786].
Found in complexes with one another: IL17A, SMO [PMID 14734786].
Found in complexes with one another: IL18, SMO [PMID 14734786].
Found in complexes with one another: IL1A, SMO [PMID 14734786].
Found in complexes with one another: IL1B, SMO [PMID 14734786].
Found in complexes with one another: IL3, SMO [PMID 14734786].
Found in complexes with one another: IL4, SMO [PMID 14734786].
Found in complexes with one another: IL5, SMO [PMID 14734786].
Found in complexes with one another: IL6, SMO [PMID 14734786].
Found in complexes with one another: IL7, SMO [PMID 14734786].
Found in complexes with one another: IL9, SMO [PMID 14734786].
Found in complexes with one another: INHA, SMO [PMID 14734786].
Found in complexes with one another: INHBA, SMO [PMID 14734786].
Found in complexes with one another: INHBB, SMO [PMID 14734786].
Found in complexes with one another: INHBC, SMO [PMID 14734786].
Found in complexes with one another: INHBE, SMO [PMID 14734786].
Found in complexes with one another: INS, SMO [PMID 14734786].
Found in complexes with one another: JAG1, SMO [PMID 14734786].
Found in complexes with one another: JAG2, SMO [PMID 14734786].
Found in complexes with one another: KITLG, SMO [PMID 14734786].
Found in complexes with one another: KNG1, SMO [PMID 14734786].
Found in complexes with one another: LEP, SMO [PMID 14734786].
Found in complexes with one another: LHB, SMO [PMID 14734786].
Found in complexes with one another: LIF, SMO [PMID 14734786].
Found in complexes with one another: LTA, SMO [PMID 14734786].
Found in complexes with one another: MLN, SMO [PMID 14734786].
Found in complexes with one another: MSTN, SMO [PMID 14734786].
Found in complexes with one another: NDP, SMO [PMID 14734786].
Found in complexes with one another: NGF, SMO [PMID 14734786].
Found in complexes with one another: NODAL, SMO [PMID 14734786].
Found in complexes with one another: NPPA, SMO [PMID 14734786].
Found in complexes with one another: NPY, SMO [PMID 14734786].
Found in complexes with one another: NRG1, SMO [PMID 14734786].
Found in complexes with one another: NRG2, SMO [PMID 14734786].
Found in complexes with one another: NRG3, SMO [PMID 14734786].
Found in complexes with one another: NRG4, SMO [PMID 14734786].
Found in complexes with one another: NTF3, SMO [PMID 14734786].
Found in complexes with one another: NTF4, SMO [PMID 14734786].
Found in complexes with one another: OXT, SMO [PMID 14734786].
Found in complexes with one another: PDGFA, SMO [PMID 14734786].
Found in complexes with one another: PDGFB, SMO [PMID 14734786].
Found in complexes with one another: POMC, SMO [PMID 14734786].
Found in complexes with one another: PPY, SMO [PMID 14734786].
Found in complexes with one another: PRL, SMO [PMID 14734786].
Found in complexes with one another: PRLH, SMO [PMID 14734786].
Found in complexes with one another: PYY, SMO [PMID 14734786].
Found in complexes with one another: SCT, SMO [PMID 14734786].
Found in complexes with one another: SHH, SMO [PMID 14734786].
Found in complexes with one another: SMO, SST [PMID 14734786].
Found in complexes with one another: SMO, TAC1 [PMID 14734786].
Found in complexes with one another: SMO, TAC3 [PMID 14734786].
Found in complexes with one another: SMO, TGFA [PMID 14734786].
Found in complexes with one another: SMO, TGFB1 [PMID 14734786].
Found in complexes with one another: SMO, TGFB2 [PMID 14734786].
Found in complexes with one another: SMO, TGFB3 [PMID 14734786].
Found in complexes with one another: SMO, THPO [PMID 14734786].
Found in complexes with one another: SMO, TNF [PMID 14734786].
Found in complexes with one another: SMO, TNFSF10 [PMID 14734786].
Found in complexes with one another: SMO, TRH [PMID 14734786].
Found in complexes with one another: SMO, TSHB [PMID 14734786].
Found in complexes with one another: SMO, TXLNA [PMID 14734786].
Found in complexes with one another: SMO, VEGFA [PMID 14734786].
Found in complexes with one another: SMO, VEGFB [PMID 14734786].
Found in complexes with one another: SMO, VEGFC [PMID 14734786].
Found in complexes with one another: SMO, VEGFD [PMID 14734786].
Found in complexes with one another: SMO, VIP [PMID 14734786].
Found in complexes with one another: SMO, WNT1 [PMID 14734786].
Found in complexes with one another: SMO, WNT10A [PMID 14734786].
Found in complexes with one another: SMO, WNT10B [PMID 14734786].
Found in complexes with one another: SMO, WNT11 [PMID 14734786].
Found in complexes with one another: SMO, WNT16 [PMID 14734786].
Found in complexes with one another: SMO, WNT2 [PMID 14734786].
Found in complexes with one another: SMO, WNT2B [PMID 14734786].
Found in complexes with one another: SMO, WNT3 [PMID 14734786].
Found in complexes with one another: SMO, WNT3A [PMID 14734786].
Found in complexes with one another: SMO, WNT4 [PMID 14734786].
Found in complexes with one another: SMO, WNT5A [PMID 14734786].
Found in complexes with one another: SMO, WNT5B [PMID 14734786].
Found in complexes with one another: SMO, WNT6 [PMID 14734786].
Found in complexes with one another: SMO, WNT7A [PMID 14734786].
Found in complexes with one another: SMO, WNT7B [PMID 14734786].
Found in complexes with one another: SMO, WNT8A [PMID 14734786].
Found in complexes with one another: SMO, WNT8B [PMID 14734786].
Found in complexes with one another: SMO, WNT9A [PMID 14734786].
Found in complexes with one another: SMO, WNT9B [PMID 14734786].
Found in complexes with one another: GNAI1, GNB5 [PMID 14734786, 25733868].
Found in complexes with one another: GNAI2, GNB3 [PMID 14734786].